VAC8 (SGD:S000000739)
Organism: Saccharomyces cerevisiae S288C
Type: Gene Ontology causal activity model

Annotated activities:
- VAC8 acts in macroautophagy [PMID 15901835]
- VAC8 acts in ribophagy [PMID 31262095]
- VAC8 acts in Cvt vesicle assembly [PMID 10837477]
- VAC8 acts in nucleus-vacuole junction assembly [PMID 10888680]
- VAC8 acts in vacuole fusion, non-autophagic [PMID 11441010]
- VAC8 acts in pexophagy [PMID 31262095]
- VAC8 acts in vacuole inheritance [PMID 8885233]
- VAC8 acts in protein localization to membrane raft (input NVJ1) [PMID 10888680]
- VAC8 acts in piecemeal microautophagy of the nucleus [PMID 12529432]
- VAC8 acts in autophagosome assembly [PMID 31649143]
- VAC8 has protein-membrane adaptor activity; input VAC17 [PMID 12594460]
- VAC8 has protein-membrane adaptor activity [PMID 12594460]
Other statements:
- VAC8 (located in cytosol) [PMID 26928762]
- VAC8 (located in fungal-type vacuole membrane) [PMID 16301533]
- VAC8 (located in membrane raft (part of nuclear membrane)) [PMID 10888680]
- VAC8 (located in membrane) [PMID 10888680]
- VAC8 (located in nucleus-vacuole junction) [PMID 10888680]
- VAC8 (located in phagophore assembly site) [PMID 31649143]
- VAC8 (part of Myo2p-Vac17p-Vac8p transport complex) [PMID 12529432]